MNXR166252: malonyl-S-ACP:biotin-protein carboxyltransferase

Reaction: N(6)-biotinyl-L-lysyl-[protein] (MNXM1090155) + carboxyacetyl-[acyl-carrier protein] (MNXM731937) = N(6)-carboxybiotinyl-L-lysyl-[protein] (MNXM1090156) + acetyl-[ACP] (MNXM1091235)
Not balanced or not checked.
EC numbers: 2.1.3.10 (malonyl-S-ACP:biotin-protein carboxyltransferase)

The same reaction in each source database:
- Rhea 23028: N(6)-biotinyl-L-lysyl-[protein] + malonyl-[ACP] = N(6)-carboxybiotinyl-L-lysyl-[protein] + acetyl-[ACP]
